SynGO synapse annotation of Gnb5
GO-CAM causal activity model. Organism: Mus musculus.
Rationale: Figure 2: Electron micrographs show immunolabeling for Gβ5 (GNB5) at the synapse in mouse striatum and hippocampus while labeling was abolished in knockout controls. "In striatum (A-C), and hippocampus (D-F) immunoparticles for Gβ5 were detected postsynaptically along the somatic plasma membrane (arrows), and intracellular sites (crossed arrows) of dendritic shafts (Den) and dendritic spines (s). In addition, immunoparticles for Gβ5 were detected at presynaptic sites, along the extrasynaptic plasma membrane (arrowheads) of axon terminals (at) establishing excitatory synapses with dendritic shafts or dendritic spines (s). Immunoreactivity for Gβ5 was completely absent in Gβ5-/-samples". Experimental description: M&M: "The Gβ5-/-mice were generated previously and were back-crossed with C57/Bl6 mice for six generations" antibody: "We would like to thank Dr. Ching-Kang Jason Chen (VCU) for providing Gβ5-/-mouse line and Dr. William Simonds (NIH) for the generous gift of anti-Gβ5 antibodies"

Annotated activities:
1. activity of Gnb5 [PMID 21766168]
   occurs in: postsynaptic membrane (part of striatum) [PMID 21766168]

2. activity of Gnb5 [PMID 21766168]
   occurs in: postsynaptic membrane (part of hippocampal formation) [PMID 21766168]

Gene products: Gnb5